Glycolysis in Francisella tularensis subsp. tularensis (strain FSC 198)

Class: Carbohydrate degradation

Sub-pathway: D-glyceraldehyde 3-phosphate and glycerone phosphate from D-glucose
Step 2 of 4: Glucose-6-phosphate isomerase, gene pgi (FTF1315c), UniProt Q14GS7, EC 5.3.1.9
  alpha-D-glucose 6-phosphate = beta-D-fructose 6-phosphate [RHEA:11816]
  Location: Cytoplasm
  Function: Catalyzes the reversible isomerization of glucose-6-phosphate to fructose-6-phosphate.
  Evidence for the pathway: by sequence model

Sub-pathway: D-glyceraldehyde 3-phosphate from glycerone phosphate
Step 1 of 1: Triosephosphate isomerase, gene tpiA (FTF0080), UniProt Q14JZ0, EC 5.3.1.1
  D-glyceraldehyde 3-phosphate = dihydroxyacetone phosphate [RHEA:18585]
  Location: Cytoplasm
  Function: Involved in the gluconeogenesis. Catalyzes stereospecifically the conversion of dihydroxyacetone phosphate (DHAP) to D-glyceraldehyde-3-phosphate (G3P).
  Evidence for the pathway: by sequence model

Sub-pathway: pyruvate from D-glyceraldehyde 3-phosphate
Step 2 of 5: Phosphoglycerate kinase, gene pgk (FTF1367c), UniProt Q14GM9, EC 2.7.2.3
  (2R)-3-phosphoglycerate + ATP = (2R)-3-phospho-glyceroyl phosphate + ADP [RHEA:14801]
  Location: Cytoplasm
  Evidence for the pathway: by sequence model
Step 3 of 5: 2,3-bisphosphoglycerate-independent phosphoglycerate mutase, gene gpmI (FTF1329), UniProt Q14GR4, EC 5.4.2.12
  (2R)-2-phosphoglycerate = (2R)-3-phosphoglycerate [RHEA:15901]
  Cofactors: Mn(2+)
  Function: Catalyzes the interconversion of 2-phosphoglycerate and 3-phosphoglycerate.
  Evidence for the pathway: by sequence model
Step 4 of 5: Enolase, gene eno (FTF0709), UniProt Q14IC0, EC 4.2.1.11
  (2R)-2-phosphoglycerate = phosphoenolpyruvate + H2O [RHEA:10164]
  Cofactors: Mg(2+)
  Location: Cytoplasm. Secreted. Cell surface
  Function: Catalyzes the reversible conversion of 2-phosphoglycerate (2-PG) into phosphoenolpyruvate (PEP). It is essential for the degradation of carbohydrates via glycolysis.
  Evidence for the pathway: by sequence model
